Possible Homo sapiens genes, matched automatically to the figure's text: GABPA, NFE2L2, KEAP1, SOD1, SOD2, SOD3, CAT, CRAT, GLYAT, GPX1, GPX2, GPX3, GPX4, GPX5, GPX6, GPX7, GPX8

Caption: Stresses initiate oxidative stress that disrupts redox signaling-induced ROS. Excessive amount of ROS instigates impairment of DNA, Protein, and lipids, decline mitochondrial energy, and disrupt the antioxidant reserve of the body. These stresses are associated with various biochemical pathways such as Nrf2/keep1. These pathways recognize the mechanism for the ARE-regulated antioxidants gene transcription, and thus stimulates antioxidant enzymes, including SOD, CAT, and GPx. The figure is created with BioRender.com
Paper: Green tea polyphenol epigallocatechin-3-gallate mediates an antioxidant response via Nrf2 pathway in heat-stressed poultry: A review. Ibrar Muhammad Khan, et al. Poult Sci. 2025 May;104(5). PMC11995091, F1
Pathway figure: Stresses initiate oxidative stress that disrupts redox signaling-induced ROS
